UNC79
Organism: Homo sapiens
Identifier: Q9P2D8
Protein name: Protein unc-79 homolog

Regulation collected from pathway and interaction resources:
- UNC80 (Protein unc-80 homolog) activates UNC79 [HINT, SIGNOR; PMID 34929720, 35387979, 22196327]
- FOXP3 (Forkhead box protein P3) regulates transcription of UNC79 [HTRIdb; PMID 20554955]

Intercellular roles and location: intracellular, plasma membrane, transmembrane